FMN biosynthesis in Staphylothermus marinus (strain ATCC 43588 / DSM 3639 / JCM 9404 / F1)

Class: Cofactor biosynthesis

Sub-pathway: FMN from riboflavin (CTP route)
Step 1 of 1: Riboflavin kinase, gene ribK (Smar_1200), UniProt A3DNT5, EC 2.7.1.161
  riboflavin + CTP = CDP + FMN + H(+) [RHEA:25021]
  Cofactors: Mg(2+)
  Evidence for the pathway: by sequence model
